Alpha-enolase (Aldose 1-epimerase, Solyc02g087800.2, UniProt K4BBT6)

Organism: not recorded

Function:
Converts alpha-aldose to the beta-anomer.

Reactions catalysed:
2-Phospho-D-glyceric acid <=> Phosphoenolpyruvic acid + Water